Ubiquitin E3 ligase (DDB1, DYRK2, EDD, VPRBP)
Homo sapiens, CORUM

EDVP–DYRK2 complex regulates katanin p60 ubiquitylation. EDVP–DYRK2 complex controls mitotic transition through the modulation of katanin protein levels.

Synonyms: EDVP–DYRK2 complex
Functions: protein phosphorylation; ubiquitin-dependent protein catabolic process; mitotic cell cycle phase transition
Cell line: HEK293T cells
Purification: tandem affinity purification
Reference: PMID 19287380

Subunits (4):
- DCAF1 (DDB1 and CUL4 associated factor 1): DDB1- and CUL4-associated factor 1
- DYRK2 (dual specificity tyrosine phosphorylation regulated kinase 2): Dual specificity tyrosine-phosphorylation-regulated kinase 2
- UBR5 (ubiquitin protein ligase E3 component n-recognin 5): E3 ubiquitin-protein ligase UBR5
- DDB1 (damage specific DNA binding protein 1): DNA damage-binding protein 1
